Text mining of the figure suggests these Homo sapiens genes: CTNNB1, VEGFA, TP73, TLR5, TP53, H19, MMP15, CD4, MYD88, CARD9, AREG, TH

Caption: Pulmonary microbiota dysbiosis drives lung cancer progression through dual mechanisms. Airway microbiota dysbiosis drives lung cancer progression through multiple mechanisms, including direct activation of ERK/MAPK, PI3K/AKT, and inflammasome signaling pathways in respiratory epithelial cells to promote tumorigenesis; modulation of key gene expression indicated by positive correlations between tumor bacterial burden and CTNNB1 (Wnt/β-catenin), HIF1A (hypoxia response), and VEGFA (angiogenesis), alongside negative correlations with TP73 and TLR5; and immune microenvironment remodeling evidenced by positive associations between bacterial diversity and CAF infiltration or immune exclusion traits, resulting in enrichment of neutrophils, macrophages, and NK cells in high-diversity tumors and closely linked to increased PD-1⁺ T cells and CD4⁺ T cell exhaustion. Specifically, airway dysbiosis induces Myd88-dependent IL-1β/IL-23 release from alveolar macrophages and neutrophils, activating tissue-resident Vγ6⁺Vδ1⁺ γδ T cells to secrete IL-17. This synergizes with Th17 cell responses to drive neutrophilic recruitment and perpetuate pulmonary inflammation. Lung cancer tissue-enriched Aspergillus sydowii induces IL-1β via the β-glucan/Dectin-1/CARD9 axis, promoting MDSC and Treg expansion alongside PD-1⁺CD8⁺ T cell accumulation, fostering immunosuppression. Roseburia-derived butyrate upregulates non-coding RNA H19, increasing MMPs like MMP15 to facilitate metastasis; concurrently, butyrate polarizes M2 macrophages to secrete IL-10, IL-13, and MIP3α, enhancing tumor migration and invasion. Figure 2 was created using BioRender and holds the appropriate license. Amphiregulin, Areg; Arginase-1, Arg1; Cancer-associated Fibroblast, CAF; Caspase recruitment domain-containing protein 9, CARD9; Cytotoxic T Lymphocyte, CTL; Extracellular Signal-Regulated Kinase, ERK; Interleukin, IL; Matrix Metalloproteinases, MMPs; Macrophage Inflammatory Protein-3 alpha, MIP-3α; Myeloid-Derived Suppressor Cells, MDSCs; Mitogen-Activated Protein Kinase, MAPK; Natural Killer cells, NK; Nitric Oxide, NO; Programmed Cell Death Protein 1, PD-1; Phosphoinositide 3-Kinase, PI3K; Reactive Oxygen Species, ROS; Regulatory T Cells, Tregs; Toll-Like Receptor, TLR
Paper: Gut-Lung Microbiota Axis Shapes the Immune Microenvironment and Immunotherapeutic Response in Lung Cancer. Yao Liu, et al. Int J Biol Sci. 2026;22(5). PMC12965067, F2
Pathway figure: Pulmonary microbiota dysbiosis drives lung cancer progression through dual mechanisms
